Pathway figure: A model of Src homology 2B1 regulation of leptin signaling
Paper: SH2B1 regulation of energy balance, body weight, and glucose metabolism. Liangyou Rui. World J Diabetes. 2014 Aug 15;5(4):511-526. PMC4127586, Figure 2
Possible Homo sapiens genes, matched automatically to the figure's text: IRS1, JAK2, SH2B1, STAT3

Caption: A model of Src homology 2B1 regulation of leptin signaling. The Src homology 2B1 (SH2B1) homodimers bind to JAK2, IRS1, and/or IRS2. SH2B1-JAK2 interaction increases JAK2 kinase activity, thus globally enhancing leptin signaling. JAK2 phosphorylates STAT3 which subsequently homodimerizes, translocates into the nucleus, and activates its target genes. SH2B1-IRS1/2 interaction allows JAK2 to phosphorylate IRS proteins which subsequently activate the PI 3-kinase pathway. Both the STAT3 and the PI 3-kinase pathways are required for leptin to control energy balance and body weight. JAK2: Janus kinase 2; IRS1: Insulin receptor substrate-1; STAT3: Signal transducer and activator of transcription 3.
